Complex: SMRT complex
Species: Homo sapiens
Database: CORUM
Description: Corepressors N-CoR and SMRT participate in diverse repression pathways and exist in large protein complexes including HDAC3, TBL1 and TBLR1. IR10, a subunit of the N-CoR complex, does not associate with SMRT (NCOR2).
Synonyms: NCOR2 complex
Functions: nucleus; DNA topological change; protein acetylation; protein deacetylation; negative regulation of DNA-templated transcription; chromosome organization
Cell line: HeLa nuclear extract
Purification: affinity chromatography technology; coimmunoprecipitation; mass spectrometry studies of complexes; pull down
Reference: PMID 12628926

Subunits (5):
- NCOR2 (nuclear receptor corepressor 2): Nuclear receptor corepressor 2
- GPS2 (G protein pathway suppressor 2): G protein pathway suppressor 2
- HDAC3 (histone deacetylase 3): Histone deacetylase 3
- TBL1XR1 (TBL1X/Y related 1): F-box-like/WD repeat-containing protein TBL1XR1
- TBL1X (transducin beta like 1 X-linked): F-box-like/WD repeat-containing protein TBL1X
